Regulation Mechanism of Plant Pigments Biosynthesis: Anthocyanins, Carotenoids, and Betalains
Regulation Mechanism of Plant Pigments Biosynthesis: Anthocyanins, Carotenoids, and Betalains. Xuecheng Zhao, et al. Metabolites. 2022 Sep;12(9):871. PMC9506007, F2

A simplified model of anthocyanin biosynthesis in plants. (a) A simplified schematic of the anthocyanin biosynthetic pathway. (b) The transcription of anthocyanin biosynthesis genes is regulated by MBW complexes, in which different MYBs enable activate specific parts of the pathway and differentially respond to developmental and environmental cues. MBW: MYB–bHLH–WD40; PAL: phenylalanine ammonia lyase; C4H: cinnamate 4-hydroxylase; 4CL: 4-coumarate-CoA ligase; CHS: chalcone synthase; CHI: chalcone isomerase; F3H: flavanone 3-hydroxylase; F3′H: flavonoid 3′-hydroxylase; F3′5′H: flavonoid 3′5′-hydroxylase; FLS: flavonol synthase; DFR: dihydroflavonol-4-reductase; ANS: anthocyanidin synthase; GA: gibberellin; JA: jasmonate; JAZ: jasmonate ZIM-domain; ARF: auxin response factors; COP1: ubiquitin E3 ligase CONSTITUTIVE PHOTOMORPHOGENIC1; HY5: ELONGATED HYPOCOTYL5; PIF4: PHYTOCHROME INTERACTING FACTOR4; CRY: cryptochrome; PHY: phytochrome (A, B); UVR8: UV RESISTANCE LOCUS; miRNAs: microRNAs.

Text mining of the figure suggests these Homo sapiens genes: COP1, PC, MYB
